Adaptor complex AP-1R
Organism: Saccharomyces cerevisiae S288C
Complex Portal accession: CPX-533
Also called: AP-1 Related complex; Adapter complex AP-1R

Plays a central role in clathrin-coated vesicle formation by coupling coat assembly and cargo collection. Binds short linear motifs on cargo proteins and incorporates them into the clathrin coat of forming vesicles. Mediates the bi-directional transfer of membrane proteins between the trans-Golgi network and the early endosome. Related complexes AP-1 (CPX-532) and AP-1R differ only in the mu chain and sort different cargoes: for example, only AP-1R binds Yfl034w (P43564), a predicted serine hydrolase that is required for APM2-dependent sorting processes and has a role in recruiting APM2 to membranes.

Properties: Consists of a core complex with two appendages projecting from the large (L) subunits via flexible linkers which bind a variety of regulatory proteins which may contribute to substrate specificity.

Gene Ontology: AP-1 adaptor complex (GO:0030121); vesicle targeting, trans-Golgi to endosome (GO:0048203); clathrin binding (GO:0030276)

Components:
1. APS1 (AP-1 complex subunit sigma-1, UniProt P35181)
2. APL2 (AP-1 complex subunit beta-1, UniProt P36000)
3. APM2 (Adaptin medium chain homolog APM2, UniProt P38700)
4. APL4 (AP-1 complex subunit gamma-1, UniProt Q12028)

Evidence: biological system reconstruction evidence based on inference from background scientific knowledge used in manual assertion (ECO:0005547)